Organism: Bos taurus
Type: enzyme
EC: 3.1.4.35
General function: Involved in 3',5'-cyclic-GMP phosphodiesterase activity
Specific function: This protein participates in processes of transmission and amplification of the visual signal.

Associated metabolites:
Cyclic GMP; Guanosine monophosphate

Protein: Rod cGMP-specific 3',5'-cyclic phosphodiesterase subunit alpha (gene PDE6A, UniProt P11541, BMDBP00430)